RHEA:30619: all-trans-zeta-carotene desaturase

Enzyme classification: EC 1.3.99.26, all-trans-zeta-carotene desaturase
Equation: all-trans-zeta-carotene + 2 A = all-trans-lycopene + 2 AH2
Left side:
- all-trans-zeta-carotene [all-trans-ζ-carotene]: CHEBI:28068; formula C40H60, charge 0; SMILES CC(C)=CCC/C(C)=C/CC/C(C)=C/C=C/C(C)=C/C=C/C=C(C)/C=C/C=C(\C)CC/C=C(\C)CCC=C(C)C
- 2 x A [hydrogen acceptor]: CHEBI:13193; formula R, charge 0; SMILES *
Right side:
- all-trans-lycopene [lycopene]: CHEBI:15948; formula C40H56, charge 0; SMILES CC(C)=CCC/C(C)=C/C=C/C(C)=C/C=C/C(C)=C/C=C/C=C(C)/C=C/C=C(C)/C=C/C=C(\C)CCC=C(C)C
- 2 x AH2 [hydrogen donor]: CHEBI:17499; formula H2R, charge 0; SMILES [H]*[H]
Reaction SMILES (left to right): CC(C)=CCC/C(C)=C/CC/C(C)=C/C=C/C(C)=C/C=C/C=C(C)/C=C/C=C(\C)CC/C=C(\C)CCC=C(C)C.*.*>>CC(C)=CCC/C(C)=C/C=C/C(C)=C/C=C/C(C)=C/C=C/C=C(C)/C=C/C=C(C)/C=C/C=C(\C)CCC=C(C)C.[H]*[H].[H]*[H]
Status: approved, chemically balanced.
Cross-references: KEGG R09659; MetaCyc RXN-12411
Comment: Multi-step reaction: RHEA:30611 and RHEA:30623

Enzymes curated in Swiss-Prot (1 proteins, 1 organisms):
- Myxococcus xanthus: carC, All-trans-zeta-carotene desaturase (Q02861; experimental; PMID:17662111)

Literature: PMID:17662111
